Reaction: PMF [side 1] + Prolyl-Arginyl-Cysteine [side 1] = PMF [side 2] + Prolyl-Arginyl-Cysteine [side 2]
Mass and charge balanced. Transport between compartments.
Compounds:
- PMF (MNXM01; mnx:PMF), H, charge 1, SMILES [H+]
- Prolyl-Arginyl-Cysteine (MNXM744849; biggM:proargcys), C14H27N6O4S, charge 1, SMILES NC(=[NH2+])NCCC[C@H](NC(=O)C1CCCN1)C(=O)N[C@H](CS)C(=O)O

The same reaction in each source database:
- BiGG: H+ [cytosol] + Prolyl-Arginyl-Cysteine [cytosol] = H+ [extracellular] + Prolyl-Arginyl-Cysteine [extracellular]
- VMH: h [extracellular] + Prolyl-Arginyl-Cysteine [extracellular] => h [cytosol] + Prolyl-Arginyl-Cysteine [cytosol]

Names: Transport of ProArgCys, Extracellular

Source identifiers: BiGG PROARGCYSt, VMH PROARGCYSt
MetaNetX MNXR162329
